Reaction: PMF [side 1] + (R)-pantothenate [side 1] = PMF [side 2] + (R)-pantothenate [side 2]
Mass and charge balanced. Transport between compartments.
Compounds:
- PMF (MNXM01; mnx:PMF), H, charge 1, SMILES [H+]
- (R)-pantothenate (MNXM1371612; chebi:29032), C9H16NO5, charge -1, SMILES CC(C)(CO)[C@@H](O)C(=O)NCCC(=O)[O-]

The same reaction in each source database:
- BiGG: H+ [cytosol] + (R)-Pantothenate [cytosol] = H+ [extracellular] + (R)-Pantothenate [extracellular]
- ModelSEED: H+ [outside] + PAN [outside] = H+ [inside] + PAN [inside]
- VMH: h [extracellular] + (R)-Pantothenate [extracellular] => h [cytosol] + (R)-Pantothenate [cytosol]

Names: Pantothenate reversible transport via proton symport; PNTOt2

Source identifiers: BiGG PNTOt2, ModelSEED rxn05308, VMH PNTOt2
MetaNetX MNXR103053
